# Nomega-methyl-L-arginine,NADH:oxygen oxidoreductase (Ndelta-hydroxy-Nomega-methyl-Nomega-nitroso-L-citrulline-forming)
KEGG reaction R12921

## Equation
N(omega)-Methyl-L-arginine + 2 NADH + 2 H+ + 3 Oxygen <=> N(delta)-Hydroxy-N(omega)-methyl-N(omega)-nitroso-L-citrulline + 2 NAD+ + 3 H2O

## Compounds
  H2O (C00001, H2O)
  NAD+ (C00003, C21H28N7O14P2)
  NADH (C00004, C21H29N7O14P2)
  Oxygen (C00007, O2)
  H+ (C00080, H)
  N(omega)-Methyl-L-arginine (C03884, C7H16N4O2)
  N(delta)-Hydroxy-N(omega)-methyl-N(omega)-nitroso-L-citrulline (C22422, C7H14N4O5)

## Enzymes
  nitrosourea synthase (EC 1.14.13.250)

## Comment
  three-step reaction (see R12922+R12923+R12924)

## Cross-references
  RHEA: 69055
